Apoptosis
Homo sapiens pathway, WikiPathways WP254
Classified as: regulatory pathway; cell death pathway; apoptotic cell death pathway

Apoptosis is a distinct form of cell death that is functionally and morphologically different from necrosis. Nuclear chromatin condensation, cytoplasmic shrinking, dilated endoplasmic reticulum, and membrane blebbing characterize apoptosis in general. Mitochondria remain morphologically unchanged. In 1972 Kerr et al introduced the concept of apoptosis as a distinct form of "cell-death", and the mechanisms of various apoptotic pathways are still being revealed today.  

Proteins on this pathway have targeted assays available via the CPTAC Assay Portal.

Steps of the pathway (the order is not curated; it follows the arrows of the diagram):
1. FASLG -> FAS
2. FAS -> CASP8
3. CASP8 -> BID
4. CASP8 -> CASP3
5. CASP8 -> CASP7
6. CASP8 -> CASP2
7. BID -> (DIABLO, CYCS)
8. CFLAR -| (RIPK1, TRADD, FADD)
9. (RIPK1, TRADD, FADD) -> CASP10
10. (RIPK1, TRADD, FADD) -> CASP8
11. CASP10 -> CASP6 (dashed line)
12. LTA -> TNFRSF21:TNFRSF1B:TNFRSF25:TRADD:TNFRSF10B:TNFRSF1A complex
13. TNFRSF21:TNFRSF1B:TNFRSF25:TRADD:TNFRSF10B:TNFRSF1A complex -> (RIPK1, TRADD, FADD) (stimulated by (TNFRSF1A, CRADD))
14. TNFRSF21:TNFRSF1B:TNFRSF25:TRADD:TNFRSF10B:TNFRSF1A complex -> (TRAF3, TRAF1, TRAF2)
15. TNFRSF21:TNFRSF1B:TNFRSF25:TRADD:TNFRSF10B:TNFRSF1A complex -> RIPK1
16. (TRAF3, TRAF1, TRAF2) -> MAP3K1
17. MAP3K1 -> MAP2K4
18. MAP2K4 -> MAPK10
19. MAPK10 -> JUN
20. RIPK1 -> (RELA, NFKB1)
21. (RELA, NFKB1) -> Apoptosis
22. (RELA, NFKB1) -| Apoptosis
23. TNFSF10 -> TNFRSF21:TNFRSF1B:TNFRSF25:TRADD:TNFRSF10B:TNFRSF1A complex
24. TNF -> TNFRSF21:TNFRSF1B:TNFRSF25:TRADD:TNFRSF10B:TNFRSF1A complex
25. GZMB -> CASP3 (stimulated by PRF1)
26. CASP4 -> CASP3
27. CASP11 (SCAF11) -> CASP1 (dashed line)
28. CASP11 (SCAF11) -> CASP3
29. CASP1 -> CASP3
30. IGF1R -> PIK3R1
31. PIK3R1 -> AKT1
32. AKT1 -> BAD
33. BAK1 -| (BCL2L2, BCL2, BCL2L1, MCL1)
34. (BCL2L2, BCL2, BCL2L1, MCL1) -| (DIABLO, CYCS)
35. BCL2L11 -> (DIABLO, CYCS)
36. MIR29A -| PIK3R1 (PMID 19079265)
37. (BIRC2, BIRC3) is linked to (TRAF3, TRAF1, TRAF2)
38. (BIRC2, BIRC3) is linked to Casp
39. BNIP3L -> (DIABLO, CYCS)
40. BAD -> (DIABLO, CYCS)
41. HRK -> (DIABLO, CYCS)
42. (CHUK, IKBKB, IKBKG) -> (NFKB1, RELA, NFKBIB, NFKBIE, NFKBIA)
43. (NFKB1, RELA, NFKBIB, NFKBIE, NFKBIA) -> Degradation (NFKBIA, NFKBIB, NFKBIE)
44. (NFKB1, RELA, NFKBIB, NFKBIE, NFKBIA) -> (RELA, NFKB1)
45. Degradation (NFKBIA, NFKBIB, NFKBIE) is linked to p
46. DIABLO -| (BIRC5, BIRC4 (XIAP))
47. (BIRC5, BIRC4 (XIAP)) -| CASP7
48. (BIRC5, BIRC4 (XIAP)) -| CASP9
49. CASP9 -> CASP3
50. CASP9 -> CASP2
51. (MIR29B1, MIR29B2) -| MCL1 (PMID 17404574)
52. CYCS -> APAF1
53. APAF1 -> CASP9
54. HELLS -| Apoptosis
55. MYC -> BAX
56. MYC -> TP53
57. MYC -> CDKN2A
58. BAX -> (DIABLO, CYCS)
59. TP53 -> BAX
60. TP53 -> (PMAIP1, BBC3, BOK)
61. (PMAIP1, BBC3, BOK) -> Mitochondrion
62. CDKN2A -| MDM2
63. MDM2 -| TP53 (PMID 17914240)
64. DFFA -| DFFB
65. DFFB -> DNA fragmentation

Also drawn, without a connecting line: (IGF2, IGF1); Interferon regulatory factors (IRF1, IRF2, IRF6, IRF5, IRF3, IRF7, IRF4)

Gene products (87): MIR29B1, MIR29A, PMAIP1, CASP9, MDM2, BAK1, TRAF3, IRF1, NFKB1, FAS, BIRC2, DIABLO, AKT1, GZMB, TNFRSF21, BAD, NFKBIA, CASP1, RIPK1, IRF2, NFKBIB, LTA, CASP4, IRF6, CASP3, PRF1, TNFRSF1A, IGF1R, RELA, CHUK, BAX, APAF1, TNFRSF1B, CASP10, BIRC3, BID, TNFRSF25, MAPK10, TRAF1, IKBKB, IRF5, DFFA, CYCS, BBC3, IRF3, CASP2, HRK, TP73, SCAF11, CASP7, MYC, TNF, IGF2, CRADD, IKBKG, BOK, TRAF2, CFLAR, BCL2L2, PIK3R1, TRADD, BIRC5, IGF1, TNFRSF10B, JUN, BNIP3L, DFFB, BCL2, IRF7, BCL2L1, IRF4, NFKBIE, TP53, MAP2K4, CDKN2A, CASP8, XIAP, FASLG, TNFSF10, HELLS, FADD, MCL1, CASP6, BCL2L11, MAP3K1, TP63, MIR29B2

Diagram labels: Fas ligand; IGF1R signaling pathway; Legend; Activator of cell death; Inhibitor of cell death
Literature for components:
- TP53: PMID 10618704
References:
- Mott JL et al. (2007) mir-29 regulates Mcl-1 protein expression and apoptosis. Oncogene. PMID 17404574
- Park SY et al. (2009) miR-29 miRNAs activate p53 by targeting p85 alpha and CDC42. Nat Struct Mol Biol. PMID 19079265
- Lakin ND et al. (1999) Regulation of p53 in response to DNA damage. Oncogene. PMID 10618704
- Bose I et al. (2007) The p53-MDM2 network: from oscillations to apoptosis. J Biosci. PMID 17914240